Organism: Homo sapiens

Regulation collected from pathway and interaction resources:
Binding partners, no direction known: DCTD [HuRI, IntAct; PMID 25416956, 32296183]

Intercellular roles and location: intracellular

Target: MALSU1
Identifier: Q96EH3
Protein name: Mitochondrial assembly of ribosomal large subunit protein 1